IL7R (interleukin 7 receptor)
Signalling relations curated in SPIKE. Organism: Homo sapiens.

Member of: Cytokine receptors (family)
Upstream: JAK1 activates (+) IL7R by phosphorylation [Imada 2000, PMID 10781830]
Upstream: JAK3 activates (+) IL7R by phosphorylation [Imada 2000, PMID 10781830]
Downstream: IL7R activates (+) JAK3 by physical interaction [Musso 1995, PMID 7535338]
Interacts with: PTK2B [PMID 10702271]; IL2RG [PMID 8266077]; IL7 (Y2H) [PMID 2317865, 17145710]; FYN (IP) [PMID 7515933, 16713569]; PIK3R1 [PMID 9233603]